noribogaine + S-adenosyl-L-methionine = (-)-ibogaine + S-adenosyl-L-homocysteine + H(+)
Rhea reaction RHEA:63252

Left side:
- noribogaine [noribogaine(1+)]: CHEBI:146258; formula C19H25N2O, charge 1; SMILES CC[C@H]1C[C@@H]2C[C@H]3c4[nH]c5ccc(O)cc5c4CC[N@@H+](C2)[C@@H]13
- S-adenosyl-L-methionine [S-adenosyl-L-methionine zwitterion]: CHEBI:59789; formula C15H23N6O5S, charge 1; SMILES C[S+](CC[C@H]([NH3+])C(=O)[O-])C[C@H]1O[C@@H](n2cnc3c(N)ncnc32)[C@H](O)[C@@H]1O
Right side:
- (-)-ibogaine [ibogaine(1+)]: CHEBI:146259; formula C20H27N2O, charge 1; SMILES CC[C@H]1C[C@@H]2C[C@H]3c4[nH]c5ccc(OC)cc5c4CC[N@@H+](C2)[C@@H]13
- S-adenosyl-L-homocysteine [S-adenosyl-L-homocysteine zwitterion]: CHEBI:57856; formula C14H20N6O5S, charge 0; SMILES Nc1ncnc2c1ncn2[C@@H]1O[C@H](CSCC[C@H]([NH3+])C(=O)[O-])[C@@H](O)[C@H]1O
- H(+) [hydron]: CHEBI:15378; formula H, charge 1; SMILES [H+]
Reaction SMILES (left to right): [H][C@@]12C[C@H](CC)[C@@]3([H])[C@@]([H])(C1)C1=C(CC[N@@+]3([H])C2)C2=C(C=CC(O)=C2)N1.C[S+](CC[C@H]([NH3+])C(=O)[O-])C[C@H]1O[C@@H](N2C=NC3=C2N=CN=C3N)[C@H](O)[C@@H]1O>>[H][C@@]12C[C@H](CC)[C@@]3([H])[C@@]([H])(C1)C1=C(CC[N@@+]3([H])C2)C2=C(C=CC(OC)=C2)N1.NC1=NC=NC2=C1N=CN2[C@@H]1O[C@H](CSCC[C@H]([NH3+])C(=O)[O-])[C@@H](O)[C@H]1O.[H+]
Status: approved, chemically balanced.

Enzymes curated in Swiss-Prot (1 proteins, 1 organisms):
- Tabernanthe iboga (Iboga): N10OMT, Noribogaine 10-O-methyltransferase (A0A2Z5P0W7; physiological direction left-to-right; experimental; PMID:30030374, PMID:31364847)

Literature: PMID:30030374
